Pathway figure: Lipid-induced Signaling Causes Release of Inflammatory Extracellular Vesicles from Hepatocytes
Paper: Lipid-induced Signaling Causes Release of Inflammatory Extracellular Vesicles from Hepatocytes. Petra Hirsova, et al. Gastroenterology. ;150(4):956-967. PMC4808464, F6
Automatic matches of the figure's words to Homo sapiens gene names (unchecked): TNFRSF10B, CASP1, CASP2, CASP4, CASP5, CASP6, CASP8, CASP9, CASP10, CASP12, CASP14, CASP3, CASP7, ROCK1, NFKB1, UQCRFS1, RIPK1, RALBP1, KRR1, IL18, IL6

Caption: Lipotoxicity during NASH activates DR5 proapoptotic signaling cascade activating ROCK1, which promotes release of TRAIL-bearing EV from hepatocytes. EV activates macrophages via a non-canonical, non-apoptotic DR5 signaling pathway in a RIP1-dependent manner. A ROCK1 inhibitor, fasudil, prevents lipotoxicity-induced EV release from hepatocytes and thus attenuates macrophages activation.
